developmental pluripotency-associated protein 5
KEGG ortholog K28975
Symbol: DPPA5

Genes in model organisms:
Homo sapiens (human): DPPA5
Rattus norvegicus (rat): 120098792, Dppa5l1, Dppa5, Dppa5al1
